Organism: Clostridium perfringens ATCC 13124
Source: RegPrecise 3
Regulator type: RNA regulatory element
Size: 2 genes in 1 operons
Method: comparative genomics reconstruction; positions are relative to the first gene's start codon

Regulated operons:
Operon rplJ-rplL
  Element: AAAAAGTGAATGAAA... at -162 (score 74.5)
  rplJ (CPF_2724): LSU ribosomal protein L10p (P0)
  rplL (CPF_2723): LSU ribosomal protein L7/L12 (P1/P2)

Regulon: L10_leader regulon
Biological process: Ribosome biogenesis
Regulator family: RF00557
Regulog: L10_leader - Clostridiaceae
